pyrG-eno
Escherichia coli K-12 MG1655, RegulonDB 14.5

Location: 2906643-2909666, reverse strand
Promoter sequences: the transcription start is the capital letter

Genes in order:
1. pyrG (b2780): CTP synthetase
2. eno (b2779): enolase

Transcription units:
- eno, from promoter enop1, start -733 from eno, sequence actgaaacacggtgggctgaagaatcgtgtcagcgtcaacatcaaactgatcgattcacaAgatgttgaaacgcgcggcgt; repressed by Cra. Weak evidence, PMID 16115199.
- eno, from promoter enop2, start -761 from eno, sequence cggatgcttataaatcagtgatcgaagcactgaaacacggtgggctgaagaatcgtgtcaGcgtcaacatcaaactgatcg; repressed by Cra. Weak evidence, PMID 16115199.
- eno, from promoter enop3, start -905 from eno, sequence aggggctggacgattatatttgtaaacgattcagcttaaactgcccggaagcgaatctgtCcgaatgggaacaggttatct; repressed by Cra. Weak evidence, PMID 16115199.
- eno, from promoter enop6, start -77 from eno, sequence caggctttgtgaaagccgccagcgagttccagaaacgtcaggcgaagtaagtaaaaaagtTagagcggcaacgcgtaccct. Weak evidence, PMID 16115199.
- pyrG, eno, from promoter pyrGp, start -47 from pyrG, sequence cgaagaggagggataatgaaagtttgtggcacaggtcatgttcgggtatactgctttcccGtcttggttattccatcgtct. Weak evidence, PMID 31964733.
- eno, from promoter enop4 (sigma70), start -27 from eno, sequence gtaaaaaagttagagcggcaacgcgtaccctgggtacgcgttgtttgtctggagtttcagTttaactagtgacttgaggaa. Weak evidence, PMID 16115199.
- eno, from promoter enop7 (sigma70), start -211 from eno, sequence tctgcgcgttgcgggccgttccggggatgatcagttggtcgagatcatcgaagttccgaaTcacccgtggttcgtggcttg. Weak evidence, PMID 16115199.
- eno, from promoter enop5 (sigma38), start -211 from eno, sequence tctgcgcgttgcgggccgttccggggatgatcagttggtcgagatcatcgaagttccgaaTcacccgtggttcgtggcttg. Weak evidence, PMID 16115199.
- eno, from promoter enop8 (sigma38), start -27 from eno, sequence gtaaaaaagttagagcggcaacgcgtaccctgggtacgcgttgtttgtctggagtttcagTttaactagtgacttgaggaa. Weak evidence, PMID 16115199.
- pyrG, eno, from promoter pyrGp1, start -131 from pyrG, sequence ttaaatgacaagcgcttgatttgcgtcaaaaacatttaccccaaaggggctattttctcaCtcctgatttcaatagtgcgc. Weak evidence, PMID 31964733.
- pyrG, eno, from promoter pyrGp2, start -51 from pyrG, sequence ctggcgaagaggagggataatgaaagtttgtggcacaggtcatgttcgggtatactgcttTcccgtcttggttattccatc. Weak evidence, PMID 31964733.
